NAD+ + (S)-Malic acid = NADH + Pyruvic acid + CO2 ( Glycolysis and Gluconeogenesis )
Source: INOH, through Pathway Commons. Organism: Homo sapiens.
Genes (3): ME1, ME2, ME3
Small molecules (3): (S)-Malic acid; Pyruvic acid; carbon dioxide
The pairs below are inferred automatically from reactions and complexes. Any citations are for those, not for the pair itself. Where INOH names a whole class, such as kinases, every member is listed, tested or not.

Relations between its molecules:
Each of Pyruvic acid, (S)-Malic acid is consumed under control of ME1, ME2, ME3.
Pyruvic acid is used to produce (S)-Malic acid.
(S)-Malic acid is used to produce Pyruvic acid.
Each of ME1, ME2, ME3 controls production of (S)-Malic acid, Pyruvic acid.
Pyruvic acid reacts with carbon dioxide.